Heterotrimeric GPCR signaling pathway (through G alpha q, PLC beta and ERK cascade) ( GPCR signaling (G alpha q) ) (part 13 of 14)
Source: INOH, through Pathway Commons. Organism: Homo sapiens.
The pairs below are inferred automatically from reactions and complexes. Any citations are for those, not for the pair itself. Where INOH names a whole class, such as kinases, every member is listed, tested or not.

Network:
Found in complexes with one another: GRM5, IL12A [PMID 14734786].
Found in complexes with one another: GRM5, IL12B [PMID 14734786].
Found in complexes with one another: GRM5, IL13 [PMID 14734786].
Found in complexes with one another: GRM5, IL15 [PMID 14734786].
Found in complexes with one another: GRM5, IL16 [PMID 14734786].
Found in complexes with one another: GRM5, IL17A [PMID 14734786].
Found in complexes with one another: GRM5, IL18 [PMID 14734786].
Found in complexes with one another: GRM5, IL1A [PMID 14734786].
Found in complexes with one another: GRM5, IL1B [PMID 14734786].
Found in complexes with one another: GRM5, IL3 [PMID 14734786].
Found in complexes with one another: GRM5, IL4 [PMID 14734786].
Found in complexes with one another: GRM5, IL5 [PMID 14734786].
Found in complexes with one another: GRM5, IL6 [PMID 14734786].
Found in complexes with one another: GRM5, IL7 [PMID 14734786].
Found in complexes with one another: GRM5, IL9 [PMID 14734786].
Found in complexes with one another: GRM5, INHA [PMID 14734786].
Found in complexes with one another: GRM5, INHBA [PMID 14734786].
Found in complexes with one another: GRM5, INHBB [PMID 14734786].
Found in complexes with one another: GRM5, INHBC [PMID 14734786].
Found in complexes with one another: GRM5, INHBE [PMID 14734786].
Found in complexes with one another: GRM5, INS [PMID 14734786].
Found in complexes with one another: GRM5, JAG1 [PMID 14734786].
Found in complexes with one another: GRM5, JAG2 [PMID 14734786].
Found in complexes with one another: GRM5, KITLG [PMID 14734786].
Found in complexes with one another: GRM5, KNG1 [PMID 14734786].
Found in complexes with one another: GRM5, LEP [PMID 14734786].
Found in complexes with one another: GRM5, LHB [PMID 14734786].
Found in complexes with one another: GRM5, LIF [PMID 14734786].
Found in complexes with one another: GRM5, LTA [PMID 14734786].
Found in complexes with one another: GRM5, MLN [PMID 14734786].
Found in complexes with one another: GRM5, MSTN [PMID 14734786].
Found in complexes with one another: GRM5, NDP [PMID 14734786].
Found in complexes with one another: GRM5, NGF [PMID 14734786].
Found in complexes with one another: GRM5, NODAL [PMID 14734786].
Found in complexes with one another: GRM5, NPPA [PMID 14734786].
Found in complexes with one another: GRM5, NPY [PMID 14734786].
Found in complexes with one another: GRM5, NRG1 [PMID 14734786].
Found in complexes with one another: GRM5, NRG2 [PMID 14734786].
Found in complexes with one another: GRM5, NRG3 [PMID 14734786].
Found in complexes with one another: GRM5, NRG4 [PMID 14734786].
Found in complexes with one another: GRM5, NTF3 [PMID 14734786].
Found in complexes with one another: GRM5, NTF4 [PMID 14734786].
Found in complexes with one another: GRM5, OXT [PMID 14734786].
Found in complexes with one another: GRM5, PDGFA [PMID 14734786].
Found in complexes with one another: GRM5, PDGFB [PMID 14734786].
Found in complexes with one another: GRM5, POMC [PMID 14734786].
Found in complexes with one another: GRM5, PPY [PMID 14734786].
Found in complexes with one another: GRM5, PRL [PMID 14734786].
Found in complexes with one another: GRM5, PRLH [PMID 14734786].
Found in complexes with one another: GRM5, PYY [PMID 14734786].
Found in complexes with one another: GRM5, SCT [PMID 14734786].
Found in complexes with one another: GRM5, SHH [PMID 14734786].
Found in complexes with one another: GRM5, SST [PMID 14734786].
Found in complexes with one another: GRM5, TAC1 [PMID 14734786].
Found in complexes with one another: GRM5, TAC3 [PMID 14734786].
Found in complexes with one another: GRM5, TGFA [PMID 14734786].
Found in complexes with one another: GRM5, TGFB1 [PMID 14734786].
Found in complexes with one another: GRM5, TGFB2 [PMID 14734786].
Found in complexes with one another: GRM5, TGFB3 [PMID 14734786].
Found in complexes with one another: GRM5, THPO [PMID 14734786].
Found in complexes with one another: GRM5, TNF [PMID 14734786].
Found in complexes with one another: GRM5, TNFSF10 [PMID 14734786].
Found in complexes with one another: GRM5, TRH [PMID 14734786].
Found in complexes with one another: GRM5, TSHB [PMID 14734786].
Found in complexes with one another: GRM5, TXLNA [PMID 14734786].
Found in complexes with one another: GRM5, VEGFA [PMID 14734786].
Found in complexes with one another: GRM5, VEGFB [PMID 14734786].
Found in complexes with one another: GRM5, VEGFC [PMID 14734786].
Found in complexes with one another: GRM5, VEGFD [PMID 14734786].
Found in complexes with one another: GRM5, VIP [PMID 14734786].
Found in complexes with one another: GRM5, WNT1 [PMID 14734786].
Found in complexes with one another: GRM5, WNT10A [PMID 14734786].
Found in complexes with one another: GRM5, WNT10B [PMID 14734786].
Found in complexes with one another: GRM5, WNT11 [PMID 14734786].
Found in complexes with one another: GRM5, WNT16 [PMID 14734786].
Found in complexes with one another: GRM5, WNT2 [PMID 14734786].
Found in complexes with one another: GRM5, WNT2B [PMID 14734786].
Found in complexes with one another: GRM5, WNT3 [PMID 14734786].
Found in complexes with one another: GRM5, WNT3A [PMID 14734786].
Found in complexes with one another: GRM5, WNT4 [PMID 14734786].
Found in complexes with one another: GRM5, WNT5A [PMID 14734786].
Found in complexes with one another: GRM5, WNT5B [PMID 14734786].
Found in complexes with one another: GRM5, WNT6 [PMID 14734786].
Found in complexes with one another: GRM5, WNT7A [PMID 14734786].
Found in complexes with one another: GRM5, WNT7B [PMID 14734786].
Found in complexes with one another: GRM5, WNT8A [PMID 14734786].
Found in complexes with one another: GRM5, WNT8B [PMID 14734786].
Found in complexes with one another: GRM5, WNT9A [PMID 14734786].
Found in complexes with one another: GRM5, WNT9B [PMID 14734786].
Found in complexes with one another: GNAQ, GNB3, GNGT2, GRM6 [PMID 14734786].
Found in complexes with one another: GNB5, GRM6 [PMID 14734786].
Found in complexes with one another: AGT, GRM6 [PMID 14734786].
Found in complexes with one another: AREG, GRM6 [PMID 14734786].
Found in complexes with one another: AVP, GRM6 [PMID 14734786].
Found in complexes with one another: BDNF, GRM6 [PMID 14734786].
Found in complexes with one another: BMP10, GRM6 [PMID 14734786].
Found in complexes with one another: BMP15, GRM6 [PMID 14734786].
Found in complexes with one another: BMP2, GRM6 [PMID 14734786].
Found in complexes with one another: BMP3, GRM6 [PMID 14734786].
Found in complexes with one another: BMP4, GRM6 [PMID 14734786].
Found in complexes with one another: BMP5, GRM6 [PMID 14734786].
Found in complexes with one another: BMP6, GRM6 [PMID 14734786].
Found in complexes with one another: BMP7, GRM6 [PMID 14734786].
Found in complexes with one another: BMP8B, GRM6 [PMID 14734786].
Found in complexes with one another: BTC, GRM6 [PMID 14734786].
Found in complexes with one another: CALCA, GRM6 [PMID 14734786].
Found in complexes with one another: CALCB, GRM6 [PMID 14734786].
Found in complexes with one another: CCK, GRM6 [PMID 14734786].
Found in complexes with one another: CD40LG, GRM6 [PMID 14734786].
Found in complexes with one another: CD80, GRM6 [PMID 14734786].
Found in complexes with one another: CD86, GRM6 [PMID 14734786].
Found in complexes with one another: CGA, GRM6 [PMID 14734786].
Found in complexes with one another: CRH, GRM6 [PMID 14734786].
Found in complexes with one another: CSF2, GRM6 [PMID 14734786].
Found in complexes with one another: CSF3, GRM6 [PMID 14734786].
Found in complexes with one another: CXCL8, GRM6 [PMID 14734786].
Found in complexes with one another: DBI, GRM6 [PMID 14734786].
Found in complexes with one another: DHH, GRM6 [PMID 14734786].
Found in complexes with one another: DLL1, GRM6 [PMID 14734786].
Found in complexes with one another: DLL3, GRM6 [PMID 14734786].
Found in complexes with one another: DLL4, GRM6 [PMID 14734786].
Found in complexes with one another: EDN1, GRM6 [PMID 14734786].
Found in complexes with one another: EDN2, GRM6 [PMID 14734786].
Found in complexes with one another: EDN3, GRM6 [PMID 14734786].
Found in complexes with one another: EGF, GRM6 [PMID 14734786].
Found in complexes with one another: EPO, GRM6 [PMID 14734786].
Found in complexes with one another: EREG, GRM6 [PMID 14734786].
Found in complexes with one another: FASLG, GRM6 [PMID 14734786].
Found in complexes with one another: FGF1, GRM6 [PMID 14734786].
Found in complexes with one another: FGF10, GRM6 [PMID 14734786].
Found in complexes with one another: FGF11, GRM6 [PMID 14734786].
Found in complexes with one another: FGF13, GRM6 [PMID 14734786].
Found in complexes with one another: FGF14, GRM6 [PMID 14734786].
Found in complexes with one another: FGF16, GRM6 [PMID 14734786].
Found in complexes with one another: FGF17, GRM6 [PMID 14734786].
Found in complexes with one another: FGF18, GRM6 [PMID 14734786].
Found in complexes with one another: FGF19, GRM6 [PMID 14734786].
Found in complexes with one another: FGF2, GRM6 [PMID 14734786].
Found in complexes with one another: FGF20, GRM6 [PMID 14734786].
Found in complexes with one another: FGF21, GRM6 [PMID 14734786].
Found in complexes with one another: FGF22, GRM6 [PMID 14734786].
Found in complexes with one another: FGF23, GRM6 [PMID 14734786].
Found in complexes with one another: FGF3, GRM6 [PMID 14734786].
Found in complexes with one another: FGF4, GRM6 [PMID 14734786].
Found in complexes with one another: FGF5, GRM6 [PMID 14734786].
Found in complexes with one another: FGF6, GRM6 [PMID 14734786].
Found in complexes with one another: FGF7, GRM6 [PMID 14734786].
Found in complexes with one another: FGF8, GRM6 [PMID 14734786].
Found in complexes with one another: FGF9, GRM6 [PMID 14734786].
Found in complexes with one another: FSHB, GRM6 [PMID 14734786].
Found in complexes with one another: GAL, GRM6 [PMID 14734786].
Found in complexes with one another: GAST, GRM6 [PMID 14734786].
Found in complexes with one another: GCG, GRM6 [PMID 14734786].
Found in complexes with one another: GDF10, GRM6 [PMID 14734786].
Found in complexes with one another: GDF11, GRM6 [PMID 14734786].
Found in complexes with one another: GDF2, GRM6 [PMID 14734786].
Found in complexes with one another: GDF3, GRM6 [PMID 14734786].
Found in complexes with one another: GDF5, GRM6 [PMID 14734786].
Found in complexes with one another: GDF6, GRM6 [PMID 14734786].
Found in complexes with one another: GDF7, GRM6 [PMID 14734786].
Found in complexes with one another: GDF9, GRM6 [PMID 14734786].
Found in complexes with one another: GDNF, GRM6 [PMID 14734786].
Found in complexes with one another: GH1, GRM6 [PMID 14734786].
Found in complexes with one another: GHRH, GRM6 [PMID 14734786].
Found in complexes with one another: GIP, GRM6 [PMID 14734786].
Found in complexes with one another: GNRH1, GRM6 [PMID 14734786].
Found in complexes with one another: GRM6, GRP [PMID 14734786].
Found in complexes with one another: GRM6, HBEGF [PMID 14734786].
Found in complexes with one another: GRM6, HGF [PMID 14734786].
Found in complexes with one another: GRM6, IFNA1 [PMID 14734786].
Found in complexes with one another: GRM6, IFNA10 [PMID 14734786].
Found in complexes with one another: GRM6, IFNA13 [PMID 14734786].
Found in complexes with one another: GRM6, IFNA14 [PMID 14734786].
Found in complexes with one another: GRM6, IFNA16 [PMID 14734786].
Found in complexes with one another: GRM6, IFNA17 [PMID 14734786].
Found in complexes with one another: GRM6, IFNA2 [PMID 14734786].
Found in complexes with one another: GRM6, IFNA21 [PMID 14734786].
Found in complexes with one another: GRM6, IFNA4 [PMID 14734786].
Found in complexes with one another: GRM6, IFNA5 [PMID 14734786].
Found in complexes with one another: GRM6, IFNA6 [PMID 14734786].
Found in complexes with one another: GRM6, IFNA7 [PMID 14734786].
Found in complexes with one another: GRM6, IFNA8 [PMID 14734786].
Found in complexes with one another: GRM6, IFNB1 [PMID 14734786].
Found in complexes with one another: GRM6, IFNG [PMID 14734786].
Found in complexes with one another: GRM6, IFNW1 [PMID 14734786].
Found in complexes with one another: GRM6, IGF1 [PMID 14734786].
Found in complexes with one another: GRM6, IGF2 [PMID 14734786].
Found in complexes with one another: GRM6, IHH [PMID 14734786].
Found in complexes with one another: GRM6, IL10 [PMID 14734786].
Found in complexes with one another: GRM6, IL11 [PMID 14734786].
Found in complexes with one another: GRM6, IL12A [PMID 14734786].
Found in complexes with one another: GRM6, IL12B [PMID 14734786].
Found in complexes with one another: GRM6, IL13 [PMID 14734786].
Found in complexes with one another: GRM6, IL15 [PMID 14734786].
Found in complexes with one another: GRM6, IL16 [PMID 14734786].
Found in complexes with one another: GRM6, IL17A [PMID 14734786].
Found in complexes with one another: GRM6, IL18 [PMID 14734786].
Found in complexes with one another: GRM6, IL1A [PMID 14734786].
Found in complexes with one another: GRM6, IL1B [PMID 14734786].
Found in complexes with one another: GRM6, IL3 [PMID 14734786].
Found in complexes with one another: GRM6, IL4 [PMID 14734786].
Found in complexes with one another: GRM6, IL5 [PMID 14734786].
Found in complexes with one another: GRM6, IL6 [PMID 14734786].
Found in complexes with one another: GRM6, IL7 [PMID 14734786].
Found in complexes with one another: GRM6, IL9 [PMID 14734786].
Found in complexes with one another: GRM6, INHA [PMID 14734786].
Found in complexes with one another: GRM6, INHBA [PMID 14734786].
Found in complexes with one another: GRM6, INHBB [PMID 14734786].
Found in complexes with one another: GRM6, INHBC [PMID 14734786].
Found in complexes with one another: GRM6, INHBE [PMID 14734786].
Found in complexes with one another: GRM6, INS [PMID 14734786].
Found in complexes with one another: GRM6, JAG1 [PMID 14734786].
Found in complexes with one another: GRM6, JAG2 [PMID 14734786].
Found in complexes with one another: GRM6, KITLG [PMID 14734786].
Found in complexes with one another: GRM6, KNG1 [PMID 14734786].
Found in complexes with one another: GRM6, LEP [PMID 14734786].
Found in complexes with one another: GRM6, LHB [PMID 14734786].
Found in complexes with one another: GRM6, LIF [PMID 14734786].
Found in complexes with one another: GRM6, LTA [PMID 14734786].
Found in complexes with one another: GRM6, MLN [PMID 14734786].
Found in complexes with one another: GRM6, MSTN [PMID 14734786].
Found in complexes with one another: GRM6, NDP [PMID 14734786].
Found in complexes with one another: GRM6, NGF [PMID 14734786].
Found in complexes with one another: GRM6, NODAL [PMID 14734786].
Found in complexes with one another: GRM6, NPPA [PMID 14734786].
Found in complexes with one another: GRM6, NPY [PMID 14734786].
Found in complexes with one another: GRM6, NRG1 [PMID 14734786].
Found in complexes with one another: GRM6, NRG2 [PMID 14734786].
Found in complexes with one another: GRM6, NRG3 [PMID 14734786].
Found in complexes with one another: GRM6, NRG4 [PMID 14734786].
Found in complexes with one another: GRM6, NTF3 [PMID 14734786].
Found in complexes with one another: GRM6, NTF4 [PMID 14734786].
Found in complexes with one another: GRM6, OXT [PMID 14734786].
Found in complexes with one another: GRM6, PDGFA [PMID 14734786].
Found in complexes with one another: GRM6, PDGFB [PMID 14734786].
Found in complexes with one another: GRM6, POMC [PMID 14734786].
Found in complexes with one another: GRM6, PPY [PMID 14734786].
Found in complexes with one another: GRM6, PRL [PMID 14734786].
Found in complexes with one another: GRM6, PRLH [PMID 14734786].
Found in complexes with one another: GRM6, PYY [PMID 14734786].
Found in complexes with one another: GRM6, SCT [PMID 14734786].
Found in complexes with one another: GRM6, SHH [PMID 14734786].
Found in complexes with one another: GRM6, SST [PMID 14734786].
Found in complexes with one another: GRM6, TAC1 [PMID 14734786].
Found in complexes with one another: GRM6, TAC3 [PMID 14734786].
Found in complexes with one another: GRM6, TGFA [PMID 14734786].
Found in complexes with one another: GRM6, TGFB1 [PMID 14734786].
Found in complexes with one another: GRM6, TGFB2 [PMID 14734786].
Found in complexes with one another: GRM6, TGFB3 [PMID 14734786].
Found in complexes with one another: GRM6, THPO [PMID 14734786].
Found in complexes with one another: GRM6, TNF [PMID 14734786].
Found in complexes with one another: GRM6, TNFSF10 [PMID 14734786].
Found in complexes with one another: GRM6, TRH [PMID 14734786].
Found in complexes with one another: GRM6, TSHB [PMID 14734786].
Found in complexes with one another: GRM6, TXLNA [PMID 14734786].
Found in complexes with one another: GRM6, VEGFA [PMID 14734786].
Found in complexes with one another: GRM6, VEGFB [PMID 14734786].
Found in complexes with one another: GRM6, VEGFC [PMID 14734786].
Found in complexes with one another: GRM6, VEGFD [PMID 14734786].
Found in complexes with one another: GRM6, VIP [PMID 14734786].
Found in complexes with one another: GRM6, WNT1 [PMID 14734786].
Found in complexes with one another: GRM6, WNT10A [PMID 14734786].
Found in complexes with one another: GRM6, WNT10B [PMID 14734786].
Found in complexes with one another: GRM6, WNT11 [PMID 14734786].
Found in complexes with one another: GRM6, WNT16 [PMID 14734786].
Found in complexes with one another: GRM6, WNT2 [PMID 14734786].
Found in complexes with one another: GRM6, WNT2B [PMID 14734786].
Found in complexes with one another: GRM6, WNT3 [PMID 14734786].
Found in complexes with one another: GRM6, WNT3A [PMID 14734786].
Found in complexes with one another: GRM6, WNT4 [PMID 14734786].
Found in complexes with one another: GRM6, WNT5A [PMID 14734786].
Found in complexes with one another: GRM6, WNT5B [PMID 14734786].
Found in complexes with one another: GRM6, WNT6 [PMID 14734786].
Found in complexes with one another: GRM6, WNT7A [PMID 14734786].
Found in complexes with one another: GRM6, WNT7B [PMID 14734786].
Found in complexes with one another: GRM6, WNT8A [PMID 14734786].
Found in complexes with one another: GRM6, WNT8B [PMID 14734786].
Found in complexes with one another: GRM6, WNT9A [PMID 14734786].
Found in complexes with one another: GRM6, WNT9B [PMID 14734786].
Found in complexes with one another: GNAQ, GNB3, GNGT2, GRM7 [PMID 14734786].
Found in complexes with one another: GNB5, GRM7 [PMID 14734786].
Found in complexes with one another: AGT, GRM7 [PMID 14734786].
Found in complexes with one another: AREG, GRM7 [PMID 14734786].
Found in complexes with one another: AVP, GRM7 [PMID 14734786].
Found in complexes with one another: BDNF, GRM7 [PMID 14734786].
Found in complexes with one another: BMP10, GRM7 [PMID 14734786].
Found in complexes with one another: BMP15, GRM7 [PMID 14734786].
Found in complexes with one another: BMP2, GRM7 [PMID 14734786].
Found in complexes with one another: BMP3, GRM7 [PMID 14734786].
Found in complexes with one another: BMP4, GRM7 [PMID 14734786].
Found in complexes with one another: BMP5, GRM7 [PMID 14734786].
Found in complexes with one another: BMP6, GRM7 [PMID 14734786].
Found in complexes with one another: BMP7, GRM7 [PMID 14734786].
Found in complexes with one another: BMP8B, GRM7 [PMID 14734786].
Found in complexes with one another: BTC, GRM7 [PMID 14734786].
Found in complexes with one another: CALCA, GRM7 [PMID 14734786].
Found in complexes with one another: CALCB, GRM7 [PMID 14734786].
Found in complexes with one another: CCK, GRM7 [PMID 14734786].
Found in complexes with one another: CD40LG, GRM7 [PMID 14734786].
Found in complexes with one another: CD80, GRM7 [PMID 14734786].
Found in complexes with one another: CD86, GRM7 [PMID 14734786].
Found in complexes with one another: CGA, GRM7 [PMID 14734786].
Found in complexes with one another: CRH, GRM7 [PMID 14734786].
Found in complexes with one another: CSF2, GRM7 [PMID 14734786].
Found in complexes with one another: CSF3, GRM7 [PMID 14734786].
Found in complexes with one another: CXCL8, GRM7 [PMID 14734786].
Found in complexes with one another: DBI, GRM7 [PMID 14734786].
Found in complexes with one another: DHH, GRM7 [PMID 14734786].
Found in complexes with one another: DLL1, GRM7 [PMID 14734786].
Found in complexes with one another: DLL3, GRM7 [PMID 14734786].
Found in complexes with one another: DLL4, GRM7 [PMID 14734786].
Found in complexes with one another: EDN1, GRM7 [PMID 14734786].
Found in complexes with one another: EDN2, GRM7 [PMID 14734786].
Found in complexes with one another: EDN3, GRM7 [PMID 14734786].
Found in complexes with one another: EGF, GRM7 [PMID 14734786].
Found in complexes with one another: EPO, GRM7 [PMID 14734786].
Found in complexes with one another: EREG, GRM7 [PMID 14734786].
Found in complexes with one another: FASLG, GRM7 [PMID 14734786].
Found in complexes with one another: FGF1, GRM7 [PMID 14734786].
Found in complexes with one another: FGF10, GRM7 [PMID 14734786].
Found in complexes with one another: FGF11, GRM7 [PMID 14734786].
Found in complexes with one another: FGF13, GRM7 [PMID 14734786].
Found in complexes with one another: FGF14, GRM7 [PMID 14734786].
Found in complexes with one another: FGF16, GRM7 [PMID 14734786].
Found in complexes with one another: FGF17, GRM7 [PMID 14734786].
Found in complexes with one another: FGF18, GRM7 [PMID 14734786].
Found in complexes with one another: FGF19, GRM7 [PMID 14734786].
Found in complexes with one another: FGF2, GRM7 [PMID 14734786].
Found in complexes with one another: FGF20, GRM7 [PMID 14734786].
Found in complexes with one another: FGF21, GRM7 [PMID 14734786].
Found in complexes with one another: FGF22, GRM7 [PMID 14734786].
Found in complexes with one another: FGF23, GRM7 [PMID 14734786].
Found in complexes with one another: FGF3, GRM7 [PMID 14734786].
Found in complexes with one another: FGF4, GRM7 [PMID 14734786].
Found in complexes with one another: FGF5, GRM7 [PMID 14734786].
Found in complexes with one another: FGF6, GRM7 [PMID 14734786].
Found in complexes with one another: FGF7, GRM7 [PMID 14734786].
Found in complexes with one another: FGF8, GRM7 [PMID 14734786].
Found in complexes with one another: FGF9, GRM7 [PMID 14734786].
Found in complexes with one another: FSHB, GRM7 [PMID 14734786].
Found in complexes with one another: GAL, GRM7 [PMID 14734786].
Found in complexes with one another: GAST, GRM7 [PMID 14734786].
Found in complexes with one another: GCG, GRM7 [PMID 14734786].
Found in complexes with one another: GDF10, GRM7 [PMID 14734786].
Found in complexes with one another: GDF11, GRM7 [PMID 14734786].
Found in complexes with one another: GDF2, GRM7 [PMID 14734786].
Found in complexes with one another: GDF3, GRM7 [PMID 14734786].
Found in complexes with one another: GDF5, GRM7 [PMID 14734786].
Found in complexes with one another: GDF6, GRM7 [PMID 14734786].
Found in complexes with one another: GDF7, GRM7 [PMID 14734786].
Found in complexes with one another: GDF9, GRM7 [PMID 14734786].
Found in complexes with one another: GDNF, GRM7 [PMID 14734786].
Found in complexes with one another: GH1, GRM7 [PMID 14734786].
Found in complexes with one another: GHRH, GRM7 [PMID 14734786].
Found in complexes with one another: GIP, GRM7 [PMID 14734786].
Found in complexes with one another: GNRH1, GRM7 [PMID 14734786].
Found in complexes with one another: GRM7, GRP [PMID 14734786].
Found in complexes with one another: GRM7, HBEGF [PMID 14734786].
Found in complexes with one another: GRM7, HGF [PMID 14734786].
Found in complexes with one another: GRM7, IFNA1 [PMID 14734786].
Found in complexes with one another: GRM7, IFNA10 [PMID 14734786].
Found in complexes with one another: GRM7, IFNA13 [PMID 14734786].
Found in complexes with one another: GRM7, IFNA14 [PMID 14734786].
Found in complexes with one another: GRM7, IFNA16 [PMID 14734786].
Found in complexes with one another: GRM7, IFNA17 [PMID 14734786].
Found in complexes with one another: GRM7, IFNA2 [PMID 14734786].
Found in complexes with one another: GRM7, IFNA21 [PMID 14734786].
Found in complexes with one another: GRM7, IFNA4 [PMID 14734786].
Found in complexes with one another: GRM7, IFNA5 [PMID 14734786].
Found in complexes with one another: GRM7, IFNA6 [PMID 14734786].
Found in complexes with one another: GRM7, IFNA7 [PMID 14734786].
Found in complexes with one another: GRM7, IFNA8 [PMID 14734786].
Found in complexes with one another: GRM7, IFNB1 [PMID 14734786].
Found in complexes with one another: GRM7, IFNG [PMID 14734786].
Found in complexes with one another: GRM7, IFNW1 [PMID 14734786].
Found in complexes with one another: GRM7, IGF1 [PMID 14734786].
Found in complexes with one another: GRM7, IGF2 [PMID 14734786].
Found in complexes with one another: GRM7, IHH [PMID 14734786].
Found in complexes with one another: GRM7, IL10 [PMID 14734786].
Found in complexes with one another: GRM7, IL11 [PMID 14734786].
Found in complexes with one another: GRM7, IL12A [PMID 14734786].
Found in complexes with one another: GRM7, IL12B [PMID 14734786].
Found in complexes with one another: GRM7, IL13 [PMID 14734786].
Found in complexes with one another: GRM7, IL15 [PMID 14734786].
Found in complexes with one another: GRM7, IL16 [PMID 14734786].
Found in complexes with one another: GRM7, IL17A [PMID 14734786].
Found in complexes with one another: GRM7, IL18 [PMID 14734786].
Found in complexes with one another: GRM7, IL1A [PMID 14734786].
Found in complexes with one another: GRM7, IL1B [PMID 14734786].
Found in complexes with one another: GRM7, IL3 [PMID 14734786].
Found in complexes with one another: GRM7, IL4 [PMID 14734786].
Found in complexes with one another: GRM7, IL5 [PMID 14734786].
Found in complexes with one another: GRM7, IL6 [PMID 14734786].
Found in complexes with one another: GRM7, IL7 [PMID 14734786].
Found in complexes with one another: GRM7, IL9 [PMID 14734786].
Found in complexes with one another: GRM7, INHA [PMID 14734786].
Found in complexes with one another: GRM7, INHBA [PMID 14734786].
Found in complexes with one another: GRM7, INHBB [PMID 14734786].
Found in complexes with one another: GRM7, INHBC [PMID 14734786].
Found in complexes with one another: GRM7, INHBE [PMID 14734786].
Found in complexes with one another: GRM7, INS [PMID 14734786].
Found in complexes with one another: GRM7, JAG1 [PMID 14734786].
Found in complexes with one another: GRM7, JAG2 [PMID 14734786].
Found in complexes with one another: GRM7, KITLG [PMID 14734786].
Found in complexes with one another: GRM7, KNG1 [PMID 14734786].
Found in complexes with one another: GRM7, LEP [PMID 14734786].
Found in complexes with one another: GRM7, LHB [PMID 14734786].
Found in complexes with one another: GRM7, LIF [PMID 14734786].
Found in complexes with one another: GRM7, LTA [PMID 14734786].
Found in complexes with one another: GRM7, MLN [PMID 14734786].
Found in complexes with one another: GRM7, MSTN [PMID 14734786].
Found in complexes with one another: GRM7, NDP [PMID 14734786].
Found in complexes with one another: GRM7, NGF [PMID 14734786].
Found in complexes with one another: GRM7, NODAL [PMID 14734786].
Found in complexes with one another: GRM7, NPPA [PMID 14734786].
Found in complexes with one another: GRM7, NPY [PMID 14734786].
Found in complexes with one another: GRM7, NRG1 [PMID 14734786].
Found in complexes with one another: GRM7, NRG2 [PMID 14734786].
Found in complexes with one another: GRM7, NRG3 [PMID 14734786].
Found in complexes with one another: GRM7, NRG4 [PMID 14734786].
Found in complexes with one another: GRM7, NTF3 [PMID 14734786].
Found in complexes with one another: GRM7, NTF4 [PMID 14734786].
Found in complexes with one another: GRM7, OXT [PMID 14734786].
Found in complexes with one another: GRM7, PDGFA [PMID 14734786].
Found in complexes with one another: GRM7, PDGFB [PMID 14734786].
Found in complexes with one another: GRM7, POMC [PMID 14734786].
Found in complexes with one another: GRM7, PPY [PMID 14734786].
Found in complexes with one another: GRM7, PRL [PMID 14734786].